Gab1 signalosome
Signed pathway graph from Reactome. Organism: Homo sapiens.
Genes (8): CSK, EGF, GAB1, GRB2, PAG1, PIK3CA, PIK3R1, PTPN11

H2O activates or gives rise to (+) SHP2:GRB2:Phospho GAB1-EGF-Phospho-EGFR (-Y992) dimer; SHP2-GRB2:Phospho GAB1(dephos)-EGF-Phospho-EGFR dimer; phosphate; PAG1
ATP activates or gives rise to (+) PIP3; ADP; GRB2:Phospho GAB1-EGF-Phospho-EGFR dimer
Paxillin:Src complex is a complex of Paxillin:CSK:Src complex, H2O
CSK is released or formed from Paxillin:CSK:Src complex, H2O
PIP2 activates or gives rise to (+) ADP; PIP3
GRB2:GAB1 is a complex of UniProt:P62993-1 GRB2, GAB1
GRB2:GAB1:PI3Kreg is a complex of GRB2:GAB1, PIK3R1
EGF:Phospho-EGFR-GRB2:GAB1:PI3Kreg is a complex of EGF:Phospho-EGFR (Y992, Y1068, Y1086, Y1148, Y1173) dimer, GRB2:GAB1:PI3Kreg
EGF:Phospho-EGFR-GRB2:GAB1:PI3Kreg:PI3Kcat is a complex of EGF:Phospho-EGFR-GRB2:GAB1:PI3Kreg, PIK3CA
EGF:Phospho-EGFR-GRB2:GAB1:PI3Kreg:PI3Kcat activates or gives rise to (+) PIP3
PIP3 activates or gives rise to (+) PIP3:GAB1:GRB2-EGF-Phospho-EGFR dimer
GAB1:GRB2-EGF-Phospho-EGFR dimer is a complex of EGF:Phospho-EGFR (Y992, Y1068, Y1086, Y1148, Y1173) dimer, GRB2:GAB1
GAB1:GRB2-EGF-Phospho-EGFR dimer activates or gives rise to (+) PIP3:GAB1:GRB2-EGF-Phospho-EGFR dimer; ADP; GRB2:Phospho GAB1-EGF-Phospho-EGFR dimer
SHP2-GRB2:Phospho GAB1-EGF-Phospho-EGFR dimer is a complex of UniProt:Q06124 PTPN11 subunit 1 597 1-597, GRB2:Phospho GAB1-EGF-Phospho-EGFR dimer
SHP2-GRB2:Phospho GAB1-EGF-Phospho-EGFR dimer activates or gives rise to (+) PAG1; SHP2:GRB2:Phospho GAB1-EGF-Phospho-EGFR (-Y992) dimer; phosphate; SHP2-GRB2:Phospho GAB1(dephos)-EGF-Phospho-EGFR dimer
PAG1 activates or gives rise to (+) phosphate; PAG1
phosphate is released or formed from SHP2-GRB2:Phospho GAB1-EGF-Phospho-EGFR dimer, Paxillin:CSK:Src complex, H2O